AguR regulon
Lactobacillus sakei subsp. sakei 23K, RegPrecise 3

Biological process: Agmatine utilization
Regulator family: RpiR
Regulator locus tag: LSA0073
Regulog: AguR - Lactobacillaceae
Regulator type: Transcription factor
Size: 7 genes in 1 operons
Method: comparative genomics reconstruction; positions are relative to the first gene's start codon

Regulated operons:
Operon ptcA-aguD-aguD-aguA1-aguC-aguA2-aguR
  Site: AAATGGAACAAAATACACAT at -121 (score 4.8)
  ptcA (LSA0067): Putrescine carbamoyltransferase (EC 2.1.3.6)
  aguD (LSA0068): Agmatine/putrescine antiporter, associated with agmatine catabolism
  aguD (LSA0069): Agmatine/putrescine antiporter, associated with agmatine catabolism
  aguA1 (LSA0070): Agmatine deiminase (EC 3.5.3.12)
  aguC (LSA0071): Carbamate kinase (EC 2.7.2.2)
  aguA2 (LSA0072): Agmatine deiminase (EC 3.5.3.12)
  aguR (LSA0073): Predicted agmatine utilization transcriptional regulator AguR, RpiR family
